Insulin receptor (INSR, UniProt P06213)

Organism: Homo sapiens
EC: 2.7.10.1

Reactions catalysed:
Insulin receptor substrate 1 => Insulin receptor substrate 1 with Phosphorylation
Insulin receptor substrate 2 => Insulin receptor substrate 2 with Phosphorylation
SHC-transforming protein 1 => SHC-transforming protein 1 with phosphorylation

Regulation:
Insulin activates (+) Insulin receptor
I(kappa)B(alpha)-NF(kappa)Bp50-NF(kappa)Bp65 complex inhibits (-) Insulin receptor
JNK inhibits (-) Insulin receptor
Mitogen-activated protein kinase 8 inhibits (-) Insulin receptor

Function:
This receptor binds insulin and has a tyrosine-protein kinase activity. Isoform Short has a higher affinity for insulin. Mediates the metabolic functions of insulin. Binding to insulin stimulates association of the receptor with downstream mediators including IRS1 and phosphatidylinositol 3'-kinase (PI3K). Can activate PI3K either directly by binding to the p85 regulatory subunit, or indirectly via IRS1. When present in a hybrid receptor with IGF1R, binds IGF1. PubMed:12138094 shows that hybrid receptors composed of IGF1R and INSR isoform Long are activated with a high affinity by IGF1, with low affinity by IGF2 and not significantly activated by insulin, and that hybrid receptors composed of IGF1R and INSR isoform Short are activated by IGF1, IGF2 and insulin. In contrast, PubMed:16831875 shows that hybrid receptors composed of IGF1R and INSR isoform Long and hybrid receptors composed of IGF1R and INSR isoform Short have similar binding characteristics, both bind IGF1 and have a low affinity for insulin